One subsystem of iAPECO1_1312, a genome-scale metabolic model of Escherichia coli APEC O1: 1 reaction and 1 gene.

reaction | equation | compartment | EC | gene rule | PMID
Pseudouridylate synthase | 2 H+ + Alpha-D-Ribose 5-phosphate + Uracil → H2O + Pseudouridine 5 phosphate C9H11N2O9P | cytosol | - | APECO1_RS14705 | -

Subsystem: Translation